PLCB4 (phospholipase C, beta 4)
Signalling relations curated in SPIKE. Organism: Homo sapiens.

Member of: PLC-beta (family)
Interacts with: GRIN1 (Y2H) [PMID 17145710]